# Carboprost (USAN/INN)
KEGG drug D02343

Properties
  Formula: C21H36O5
  Exact mass: 368.2563
  Mol weight: 368.51

Efficacy
  Oxytocic, Prostaglandin F receptor agonist

Targets
  PTGFR

Pathways of the targets
  Calcium signaling pathway (hsa04020)
  Neuroactive ligand-receptor interaction (hsa04080)

Class
  Hormonal agent
  DG01961  Prostaglandin derivative
  DG01960  Prostaglandin F derivative

Classification
  Anatomical Therapeutic Chemical (ATC) classification > G GENITO URINARY SYSTEM AND SEX HORMONES > G02 OTHER GYNECOLOGICALS > G02A UTEROTONICS > G02AD Prostaglandins > G02AD04 Carboprost
  Drug groups > Hormonal agent > DG01961  Prostaglandin derivative > DG01960  Prostaglandin F derivative > DG00449  Carboprost
  Target-based classification of drugs > G Protein-coupled receptors > Rhodopsin family > Prostaglandin > PTGFR

Comment
  Prostaglandin derivative
  Same as: C06872
  ATC code: G02AD04
  Chemical structure group: DG00449
  Product (DG00449): D00682<US>

Cross-references
  CAS: 35700-23-3
  PubChem: 7849402
  PDB-CCD: 87Q[PDBj]
  LigandBox: D02343
  NIKKAJI: J17.442D
